References for The Helical Peptide-based Potassium Carrier (HPK+C) Family (TC 2.B.121)
============================================================

Lee, D., S.H. Lee, I. Noh, E. Oh, H. Ryu, J. Ha, S. Jeong, J. Yoo, T.J. Jeon, C.O. Yun, and Y.C. Kim. (2019). A Helical Polypeptide-Based Potassium Ionophore Induces Endoplasmic Reticulum Stress-Mediated Apoptosis by Perturbing Ion Homeostasis. Adv Sci (Weinh) 6: 1801995.
Yuan, X., J. Shen, and H. Zeng. (2024). Artificial transmembrane potassium transporters: designs, functions, mechanisms and applications. Chem Commun (Camb) 60: 482-500.